capsule polysaccharide biosynthesis locus of Bacteroides fragilis (PUL0523)
============================================================

Experimentally studied polysaccharide utilization locus (dbCAN-PUL).
Substrate: capsule polysaccharide
Direction: biosynthesis
Organism: Bacteroides fragilis
Genome: NC_006347.1, 3325914-3339788
Loci: BF2921-BF2935
Evidence: sequence homology analysis, microscopy
PMID: 20829291
CAZyme families: GT4,GT4,GT4,GT26
Paper: Twenty-eight divergent polysaccharide loci specifying within- and amongst-strain capsule diversity in three strains of Bacteroides fragilis. 20829291, Microbiology (Reading). 2010 Nov;156(Pt 11):3255-3269. doi: 10.1099/mic.0.042978-0. Epub 2010 Sep 9.

Comparison of the complete genome sequence of Bacteroides fragilis 638R, originally isolated in the USA, was made with two previously sequenced strains isolated in the UK (NCTC 9343) and Japan (YCH46). The presence of 10 loci containing genes associated with polysaccharide (PS) biosynthesis, each including a putative Wzx flippase and Wzy polymerase, was confirmed in all three strains, despite a lack of cross-reactivity between NCTC 9343 and 638R surface PS-specific antibodies by immunolabelling and microscopy. Genomic comparisons revealed an exceptional level of PS biosynthesis locus diversity. Of the 10 divergent PS-associated loci apparent in each strain, none is similar between NCTC 9343 and 638R. YCH46 shares one locus with NCTC 9343, confirmed by mAb labelling, and a second different locus with 638R, making a total of 28 divergent PS biosynthesis loci amongst the three strains. The lack of expression of the phase-variable large capsule (LC) in strain 638R, observed in NCTC 9343, is likely to be due to a point mutation that generates a stop codon within a putative initiating glycosyltransferase, necessary for the expression of the LC in NCTC 9343. Other major sequence differences were observed to arise from different numbers and variety of inserted extra-chromosomal elements, in particular prophages. Extensive horizontal gene transfer has occurred within these strains, despite the presence of a significant number of divergent DNA restriction and modification systems that act to prevent acquisition of foreign DNA. The level of amongst-strain diversity in PS biosynthesis loci is unprecedented.

Genes in order:

BF_RS13895, 1-300 (+)
BF_RS13905, 1227-2345 (+): CAZyme, GT4
BF_RS13910, 2351-3439 (+): CAZyme, GT4
BF_RS13915, 3453-4526 (+): CAZyme, GT4
BF_RS13920, 4696-5415 (+): CAZyme, GT26
BF_RS13925, 5425-6129 (+)
BF_RS13930, 6135-7376 (+)
BF_RS13935, 7402-8688 (+)
BF_RS13940, 8728-9303 (+)
BF_RS13945 (gldL), 9409-9921 (+)
BF_RS13950, 9933-11249 (+): transporter, TC 9.A.25.1.1
BF_RS13955, 11257-12354 (+)
BF_RS13960, 12382-12810 (+)
BF_RS13965, 12826-13875 (+)